Ortholog: E3 ubiquitin-protein ligase IpaH4.5
KEGG ortholog K23830
Symbol: ipaH4.5
EC: 2.3.2.27

Pathways
  Shigellosis (map05131)

Networks
  Shigella (nt06182)
  TNF signaling (nt06516)
  CGAS-STING signaling (nt06520)
  Shigella IpaH4.5 to TNF-NFKB signaling pathway (N00943)
  Shigella Ipa4.5 to cGAS-STING signaling pathway (N00947)

Functional classification
  Enzymes > 2. Transferases > 2.3  Acyltransferases > 2.3.2  Aminoacyltransferases > 2.3.2.27  RING-type E3 ubiquitin transferase

Cross-references
  COG: COG4886

References
  Venkatesan MM et al. Sequence variation in two ipaH genes of Shigella flexneri 5 and homology to the LRG-like family of proteins. Mol Microbiol 5:2435-45 (1991) PMID:1791758
